Increased LMNA gene mutation leading to heart failure
Adverse outcome pathway 550, AOP-Wiki. Short name: LMNA gene mutation

Abstract:
The LMNA gene, encoding lamin A/C, is essential for maintaining nuclear envelope integrity and regulating gene expression. Mutations in LMNA are well-established causes of various diseases collectively termed laminopathies, which include hypertrophic cardiomyopathy (HCM), dilated cardiomyopathy, and muscular dystrophies. Among these, HCM, characterized by abnormal thickening of the cardiac muscle, has been extensively linked to inherited LMNA mutations. However, the role of chemical-induced mutations in the LMNA gene as a contributing factor to HCM remains an emerging area of research. Chemicals and environmental agents with mutagenic properties can induce DNA damage and mutations in critical genes like LMNA through several mechanisms, including oxidative stress, direct mutagenesis, and epigenetic dysregulation. Oxidative stress, often driven by reactive oxygen species (ROS), can damage DNA bases, while alkylating agents and other mutagens can directly induce point mutations, insertions, or deletions. Furthermore, chemicals that alter epigenetic markers may dysregulate LMNA expression or splicing, potentially contributing to pathological outcomes. LMNA mutations compromise nuclear structural integrity and disrupt critical signal transduction pathways in cardiac myocytes, which are particularly sensitive to mechanical stress. These disruptions can lead to hypertrophic remodeling, fibrosis, and inflammation, all of which are hallmark features of HCM. Additionally, LMNA mutations may result in aberrant chromatin organization, leading to the dysregulated expression of genes vital for cardiac function. Despite these insights, the link between chemical exposure and LMNA-associated HCM is focused on the underlying mechanisms and the implications for environmental risk factors and therapeutic strategies. Understanding this Key event relationship may provide critical insights into risk assessment to chemicals

Events in order:
1. Molecular initiating event: Increased LMNA Mutation [molecular level]
2. Key event: Structural changes in lamin A/C [cellular level]
3. Key event: Altered Signaling Pathways [molecular level]
4. Key event: Increased，Cardiac fibrosis [organ level]
5. Adverse outcome: Heart failure [organ level]

Causal links:
- Increased LMNA Mutation leads to Structural changes in lamin A/C (adjacent, evidence high, quantitative understanding high)
- Structural changes in lamin A/C leads to Altered Signaling Pathways (adjacent, evidence high, quantitative understanding moderate)
- Altered Signaling Pathways leads to Increased，Cardiac fibrosis (adjacent, evidence moderate, quantitative understanding high)
- Increased，Cardiac fibrosis leads to Heart failure (adjacent, evidence high, quantitative understanding high)

Prototypical stressors: Ethyl methanesulfonate (CAS 62-50-0); Polycyclic aromatic hydrocarbons (PAHs); Arsenic (CAS 7440-38-2); Cadmium (CAS 7440-43-9); Ionizing Radiation; UV-B and UV-C; Bleomycin (CAS 11056-06-7); Camptothecin

Taxa (evidence): human, mouse, rat (moderate)
Life stages: Conception to < Fetal (moderate)
Sex: Mixed (high)

Background:
The development of an Adverse Outcome Pathway (AOP) for chemical-induced LMNA gene mutation leading to hypertrophic cardiomyopathy (HCM) requires a systematic approach to identify, screen, and assess data relevant to the key events (KEs) and their key event relationships (KERs). This AOP aims to link chemical exposure to molecular initiating events (MIEs), intermediate KEs, and ultimately, adverse outcomes (AOs), providing a mechanistic basis for regulatory applications and research.

Development strategy:
1. Identification of Relevant Data
-
Literature Mining:
- Search for studies linking chemical exposures to LMNA mutations using databases like PubMed, Scopus, and Web of Science. Keywords such as “LMNA mutation,” “hypertrophic cardiomyopathy,” “chemical-induced mutation,” and “genotoxicity” guide the process.
- Focus on experimental and epidemiological evidence that connects genotoxic chemicals to molecular changes in the LMNA gene and downstream effects on cardiomyocytes.
-
Data Repositories:
- Explore toxicology databases such as Tox21, ToxCast, and MutageneDB for high-throughput screening data on chemicals that induce oxidative stress, mutagenesis, or epigenetic alterations impacting the LMNA gene.
- Search the Adverse Outcome Pathway Knowledge Base (AOP-KB) for related pathways or existing KEs that may overlap with this AOP.
-
Expert Consultation:
- Collaborate with researchers in genomics, cardiology, and toxicology to identify unpublished or emerging studies focusing on LMNA mutations and cardiomyopathies.
2. Screening of Data
-
Relevance Filtering:
- Select data demonstrating a direct link between chemical exposure and LMNA-related cellular changes (e.g., DNA damage, mutation hotspots, epigenetic modifications).
- Prioritize studies using human cardiomyocytes or animal models that mimic human cardiac physiology.
-
Mechanistic Alignment:
- Focus on studies that describe key mechanisms, such as oxidative stress or direct mutagenesis, leading to LMNA dysfunction. Data connecting LMNA structural defects to hypertrophic remodeling in cardiac myocytes are particularly valuable.
-
Dose-Response Evidence:
- Include studies providing dose-response data to establish quantitative relationships between chemical exposure, LMNA mutations, and downstream cardiac effects.
3. Quality Assessment of Data
-
Weight of Evidence (WoE) Framework:
- Evaluate evidence based on:
- Biological Plausibility: Ensure consistency with known mechanisms of genotoxicity and cardiac hypertrophy.
- Empirical Support: Assess data for reproducibility across independent studies.
- Concordance: Verify that observed key events occur in a logical sequence from MIE (LMNA mutation) to AO (HCM).
- Quantitative Data: Identify data supporting dose-response or temporal relationships between KEs and KERs.
-
Experimental Quality:
- Critically evaluate study design (e.g., controls, replicates, use of human-relevant models) to ensure robust and reliable evidence.
-
Data Gaps:
- Identify areas where evidence is weak or missing, such as the lack of studies on specific genotoxic chemicals inducing LMNA mutations or detailed molecular pathways connecting LMNA dysfunction to cardiac hypertrophy.
4. Integration of Evidence
-
Causal Network Mapping:
- Develop a causal map linking chemical exposure to LMNA mutations, subsequent nuclear envelope instability, impaired cardiac signaling, and hypertrophic remodeling.
-
Confidence Assessment:
- Use confidence scoring (e.g., OECD guidelines) to evaluate the strength of each KE and KER, noting any uncertainties.
-
Documentation:
- Maintain detailed records of evidence, including data sources, relevance assessments, and quality evaluations, to support transparency and reproducibility
- Year 1 establishes SPSF, initial verification, and AOP scoping.
- Year 2 delivers multi-site validation, quantitative KERs, and IATA v1.0 for regulatory readiness.
- Year 3 completes the TG/GD and AOP submissions for international standardization
- Throughout, the program aligns with OECD NAMs & IATA and ICH S7B/E14, integrating MEA as the core in vitro method with optical endpoints to demonstrate predictivity, reproducibility, and completion with quantitative evidence.

Overall assessment:
The AOP linking chemical-induced LMNA mutations to HCM is supported by strong empirical and mechanistic evidence, particularly for upstream events (LMNA mutation and nuclear envelope instability). Confidence in downstream key events (altered signal transduction, hypertrophic remodeling) is moderate, with some gaps in quantitative understanding and human relevance. Despite these gaps, the overall evidence supports the biological plausibility and applicability of this AOP for research and regulatory purposes. For the AOP linking chemical-induced LMNA gene mutations to hypertrophic cardiomyopathy (HCM), the assessment focuses on the biological and empirical support for the pathway, its applicability across contexts, and confidence in its use for regulatory decision-making.

Domain of applicability:
-
Species Applicability:
- Strong evidence supports applicability in humans and mammalian models (e.g., mice, rats).
- Cardiomyocytes from human-derived cell lines provide relevant in vitro systems for studying the pathway.
-
Life Stage:
- The AOP is particularly relevant for adult organisms, as hypertrophic cardiomyopathy typically manifests later in life. However, developmental studies might explore early exposures

Essentiality of the key events:
.Key Event 1: Chemical-Induced LMNA Mutation (Molecular Initiating Event, MIE)
Essentiality:
Mutations in the LMNA gene are the primary driver of nuclear envelope instability. Experimental studies have shown that targeted disruption of LMNA (via CRISPR-Cas9 or other methods) directly results in nuclear structural abnormalities.
Blocking LMNA mutations (e.g., via chemical inhibitors of mutagenesis or DNA repair mechanisms) prevents downstream effects, reinforcing the essentiality of this KE.
Evidence:
Genetic models with induced LMNA mutations exhibit cardiac remodeling and hypertrophy.
Pharmacological interventions targeting upstream genotoxic stress (e.g., antioxidants) mitigate mutation induction and subsequent adverse outcomes.
Key Event 2: Nuclear Envelope Instability
Essentiality:
Lamin A/C dysfunction caused by LMNA mutations leads to loss of nuclear envelope integrity. Experimental restoration of lamin A/C function (via gene therapy or protein supplementation) stabilizes nuclear structure and reduces cellular stress responses.
Prevention of nuclear envelope instability through protective interventions halts the progression to signal transduction defects and cardiac remodeling.
Evidence:
In vitro studies using cardiomyocytes with LMNA mutations show that nuclear stability restoration prevents apoptotic and stress responses.
Lamin A/C knockdown models demonstrate severe nuclear abnormalities and altered gene expression, which can be reversed by reintroducing functional lamin A/C.
Key Event 3: Altered Signal Transduction
Essentiality:
Disrupted signal transduction due to nuclear envelope instability affects the expression of cardiac-specific genes. Blocking or modulating key signaling pathways (e.g., MAPK, NF-κB) has been shown to prevent hypertrophic remodeling.
Pharmacological or genetic interventions targeting these pathways reduce the downstream impact on cardiomyocyte hypertrophy and fibrosis.
Evidence:
Signal transduction in LMNA-mutated models result in the normalization of gene expression profiles and reduced cardiac hypertrophy.
Key Event 4: Cardiac Hypertrophic Remodeling
Essentiality:
Hypertrophic remodeling represents the physiological precursor to hypertrophic cardiomyopathy (HCM). Experimental models show that interventions targeting early KEs reduce the extent of cardiac hypertrophy.
Direct inhibition of hypertrophic signaling pathways in cardiomyocytes prevents further progression to heart dysfunction.
Evidence:
Genetic models with suppressed hypertrophic responses (e.g., through silencing of hypertrophic genes) fail to progress to clinically significant HCM.
Cardiac remodeling inhibitors (e.g., angiotensin receptor blockers) demonstrate the ability to reverse or halt hypertrophic changes.
Key Event Relationships (KERs)
Each KE is causally linked to the next through well-established mechanistic pathways. The essentiality of the KERs is supported by:
LMNA Mutation → Nuclear Envelope Instability:
Strong evidence supports this relationship, including consistent findings across multiple experimental models.
Mechanistic studies confirm that LMNA mutations disrupt lamin A/C function, leading to nuclear instability.
Nuclear Envelope Instability → Altered Signal Transduction:
Well-supported by studies showing impaired mechanosensing and disrupted transcription factor regulation in cells with nuclear envelope defects.
Evidence is strong for specific pathways (e.g., MAPK, NF-κB).
Altered Signal Transduction → Hypertrophic Remodeling:
Moderate evidence supports this relationship, with signaling disruptions linked to pro-hypertrophic gene expression.
Direct evidence for causal relationships in human models remains limited.
Hypertrophic Remodeling → HCM:
Strong evidence from clinical studies confirms that hypertrophic remodeling is a precursor to HCM. Genetic and pharmacological models further support this link.

Weight of evidence:
Chemical Exposure and LMNA Mutations (MIE):
Evidence shows that certain genotoxic chemicals (e.g., alkylating agents, ROS inducers) induce LMNA mutations in vitro and in vivo. Mutations are particularly associated with oxidative stress and direct DNA damage.
- DNA Repair Capacity: The efficiency of DNA repair mechanisms (e.g., nucleotide excision repair, base excision repair) in cardiomyocytes determines the extent to which chemical-induced DNA damage leads to mutations.
- Oxidative Stress Susceptibility: High oxidative stress in cells with abundant mitochondria, such as cardiac myocytes, increases vulnerability to DNA damage and LMNA mutations.
- Proliferative vs. Non-Proliferative Cells: Non-dividing cells, like mature cardiomyocytes, rely on robust DNA repair systems, making any defects in repair pathways critical for mutation accumulation.
Studies using chemical mutagens demonstrate dose- and time-dependent increases in LMNA mutations in experimental models.
LMNA Mutations and Nuclear Envelope Instability:
LMNA mutations are consistently linked to nuclear structural abnormalities, including blebbing, chromatin disorganization, and altered nuclear shape in cellular models.
Knockout or knockdown models for LMNA exhibit the same nuclear envelope defects observed in chemical exposure studies.
- Mechanical Stress: Cardiomyocytes experience significant mechanical stress due to continuous contraction and relaxation cycles, exacerbating the consequences of LMNA mutations on nuclear envelope integrity.
- Nuclear-Cytoskeletal Connections: The interaction between the nuclear lamina and the cytoskeleton (via proteins like nesprin and SUN) affects nuclear envelope stability. Disruptions in these connections due to LMNA mutations amplify nuclear instability.
- Chromatin Organization: Lamin A/C interacts with chromatin to maintain nuclear structure. Mutations disrupt chromatin anchoring, exacerbating nuclear defects.
Nuclear Envelope Instability and Altered Signal Transduction:
Studies show that nuclear envelope disruption impairs mechanosensing and transcription factor regulation (e.g., MAPK, NF-κB pathways), leading to dysregulated cardiac gene expression.
- Mechanosensitive Pathways: Cardiomyocytes rely on mechanotransduction pathways to sense and respond to mechanical stimuli. Nuclear envelope instability caused by LMNA dysfunction disrupts these pathways, altering signal transduction.
- Transcription Factor Dysregulation: Lamin A/C interacts with transcription factors such as p53, NF-κB, and MAPK regulators. Nuclear instability affects their localization and activity, disrupting downstream signaling.
- Calcium Signaling: LMNA mutations can indirectly impair calcium signaling in cardiomyocytes, further contributing to signaling disruptions critical for cardiac function.
Altered Signal Transduction and Hypertrophic Remodeling:
Dysregulated signaling is strongly correlated with upregulation of pro-hypertrophic genes, which drive structural and functional remodeling of the heart in experimental models.
Reversal of these signaling disruptions (e.g., via pharmacological inhibition) prevents hypertrophic changes.
Hypertrophic Remodeling and HCM:
Extensive clinical and preclinical data and cardiac Organoid confirm that hypertrophic remodeling progresses to HCM, with fibrosis, inflammation, and compromised cardiac function as hallmark features.
-
Pro-Hypertrophic Gene Expression:
- Dysregulated signaling leads to the upregulation of genes involved in hypertrophy, such as:
- ANP/BNP (Natriuretic Peptides): Markers of cardiac stress.
- Myosin Heavy Chain Beta (β-MHC): Associated with pathological hypertrophy.
-
Fibrotic Pathways:
- Altered signaling increases the expression of pro-fibrotic factors such as TGF-β, promoting extracellular matrix remodeling and fibrosis.
-
ROS and Oxidative Stress:
- Persistent oxidative stress from dysfunctional mitochondria and disrupted signaling amplifies cardiac remodeling and fibrosis

Known modulating factors:
Modulating Factor (MF) | Influence or Outcome | KER(s) involved
Polymorphisms in LMNA: Variations in the LMNA gene may predispose individuals to higher sensitivity to chemical-induced mutations. Chemical-Specific Properties: Genotoxic Potency: Chemicals with high mutagenic or oxidative stress potential (e.g., alkylating agents, ROS inducers) are more likely to trigger the molecular initiating event (MIE). Bioavailability and Metabolism: The extent to which a chemical is absorbed, distributed, metabolized, and excreted affects its ability to induce LMNA mutations. Biological Factors: Age: Older individuals may be more susceptible due to accumulated DNA damage and reduced repair efficiency. Sex: Hormonal differences may modulate cardiac remodeling, potentially affecting the severity of hypertrophy. Cell Type and Tissue Sensitivity: Cardiac myocytes have high mechanical demands and are particularly vulnerable to nuclear envelope instability caused by LMNA dysfunction. Environmental Factors: Oxidative Stress: Environmental exposures to ROS-generating agents (e.g., air pollutants, radiation, oxidants) can synergize with genotoxic chemicals to amplify LMNA mutations. Lifestyle Factors: Diet, smoking, and other behaviors that influence oxidative stress and DNA repair capacity can modulate pathway progression. | Severity of Cardiac Hypertrophy: Factors such as age, sex, and comorbidities (e.g., hypertension, diabetes) can exacerbate cardiac remodeling, leading to more severe hypertrophic changes. Rate of Disease Progression: Modulating factors like repeated or chronic chemical exposures can accelerate the progression from early KEs (e.g., LMNA mutation) to late KEs (e.g., hypertrophic remodeling). Threshold for Adverse Outcome: The presence of protective factors (e.g., antioxidants, robust DNA repair mechanisms) can increase the threshold required for the adverse outcome, reducing the likelihood of HCM. | Molecular Initiating Event (LMNA Mutation): Genotoxicity modulators, such as antioxidants or DNA repair enhancers, can mitigate the occurrence of LMNA mutations. Conversely, factors like high ROS levels or impaired repair systems increase susceptibility. Nuclear Envelope Instability: Mechanical stress and cell cycle activity in cardiac myocytes can amplify the effects of LMNA dysfunction, worsening nuclear envelope defects. Stabilizing agents (e.g., compounds enhancing lamin A/C function) may attenuate nuclear instability. Altered Signal Transduction: Modulating pathways such as MAPK, NF-κB, or mechanotransduction signals can either amplify or dampen downstream signaling disruptions. Pharmacological inhibitors of pro-hypertrophic pathways (e.g., kinase inhibitors) may reduce the impact of this KE. Hypertrophic Remodeling: Factors influencing cardiac remodeling, such as physical activity, hypertension, or fibrosis-promoting conditions, can modulate the extent and pattern of hypertrophy. Anti-hypertrophic drugs may mitigate this effect.

Quantitative considerations:
Dose-Response Relationships:
Empirical data demonstrate dose-response relationships for key upstream events, such as chemical exposure leading to LMNA mutations and subsequent nuclear envelope instability. Quantitative relationships between altered signaling and cardiac hypertrophy are less well-defined and may require further experimental validation.
Molecular Initiating Event (MIE): Chemical-Induced LMNA Mutation
DNA Damage Mechanisms:
Oxidative DNA Damage: Reactive oxygen species (ROS) generated by chemical exposure cause oxidative lesions in the DNA, including single- and double-strand breaks, which can lead to mutations in the LMNA gene.
Adduct Formation: Chemicals like alkylating agents form covalent adducts with DNA bases, increasing the likelihood of mutagenesis in the LMNA locus.
Mismatch Repair Defects: Mutations in mismatch repair enzymes exacerbate errors during replication, promoting mutations in critical regions of the LMNA gene.
Epigenetic Modifications:
DNA Methylation: Aberrant methylation patterns at LMNA promoter regions can suppress or dysregulate lamin A/C expression.
Histone Modifications: Changes in histone acetylation or methylation can alter chromatin structure near the LMNA locus, influencing its susceptibility to damage and transcriptional regulation.
Temporal Concordance:
Studies consistently show that upstream events (e.g., LMNA mutations, nuclear envelope disruption) occur before downstream effects (e.g., altered signaling, hypertrophic remodeling).
The time required for each step in the pathway is supported by experimental evidence, particularly in cardiac organoid models.

Potential applications:
The Adverse Outcome Pathway (AOP) for chemical-induced LMNA gene mutation leading to hypertrophic cardiomyopathy (HCM) has significant applications in regulatory toxicology and risk assessment. In regulatory toxicology, the AOP provides a framework for screening chemicals with the potential to induce LMNA mutations and subsequent adverse effects, facilitating prioritization for further testing or regulatory focus. High-throughput platforms such as ToxCast and Tox21 can be employed to evaluate the likelihood of triggering molecular initiating events (MIEs) or key events (KEs). This AOP also aids in hazard identification by establishing a mechanistic link between chemical exposures and cardiac risks, particularly for genotoxic agents affecting the cardiovascular system. Additionally, it supports read-across approaches, leveraging data from chemicals with known LMNA-related effects to predict outcomes for structurally similar compounds.
In risk assessment, the AOP enables quantitative risk evaluations by incorporating dose-response data for key event relationships (KERs), supporting the development of predictive models to estimate adverse outcomes under various exposure conditions. Furthermore, the framework facilitates cumulative risk assessment by accounting for the combined effects of multiple genotoxic agents that contribute to LMNA mutations and HCM. This integrative approach enhances chemical risk management and underscores the utility of the AOP for regualtory purpose.

References:
- Lamin A/C deficiency-mediated ROS elevation contributes to pathogenic phenotypes of dilated cardiomyopathy in iPSC model Nature Communications | (2024) 15:7000
- Epigenetics in LMNA-Related Cardiomyopathy Cells 2023, 12(5), 783
- When lamins go bad: Nuclear structure and disease. Cell 2013, 152, 1365–1375.
- The nuclear lamins: Flexibility in function. Nat. Rev. Mol. Cell Biol. 2013, 14, 13–24.
- Mutations in the Lamin A/C gene mimic arrhythmogenic right ventricular cardiomyopathy. Eur. Heart J. 2012, 33, 1128–1136
- Missense mutations in the rod domain of the lamin A/C gene as causes of dilated cardiomyopathy and conduction-system disease. N. Engl. J. Med. 1999, 341, 1715–1724.
- Doubly heterozygous LMNA and TTN mutations revealed by exome sequencing in a severe form of dilated cardiomyopathy. Eur. J. Hum. Genet. 2013, 21, 1105–1111
- Modeling treatment response for lamin A/C related dilated cardiomyopathy in human induced pluripotent stem cells. J. Am. Heart Assoc. 2017, 6, e005677
- Activation of PDGF pathway links LMNA mutation to dilated cardiomyopathy. Nature 2019, 572, 335–340.
- Expanding the phenotype of LMNA mutations in dilated cardiomyopathy and functional consequences of these mutations. J. Med. Genet. 2003, 40, 560–567.
- Pathogenic LMNA variants disrupt cardiac lamina-chromatin interactions and de-repress alternative fate genes. Cell Stem Cell 2021, 28, 938–954.e939
- Phenotypic Variability in iPSC-Induced Cardiomyocytes and Cardiac Fibroblasts Carrying Diverse LMNA Mutations. Front. Physiol. 2021, 12, 2162.
- The LMNA p. R541C mutation causes dilated cardiomyopathy in human and mice. Int. J. Cardiol. 2022, 363, 149–158
- Defects in nuclear structure and function promote dilated cardiomyopathy in lamin A/C–deficient mice. J. Clin. Investig. 2004, 113, 357–369.
- The significant arrhythmia and cardiomyopathy burden of lamin A/C mutations. J. Am. Coll. Cardiol. 68, 2308–2310 (2016).
- From gene to mechanics: a comprehensive insight into the mechanobiology of LMNA mutations in cardiomyopathy Cell Communication and Signaling volume 22, Article number: 197 2024
- N-acetyl cysteine alleviates oxidative stress and protects mice from dilated cardiomyopathy caused by mutations in nuclear A-type lamins gene Human Molecular Genetics, Volume 27, Issue 19, 1 October 2018, Pages 3353–3360.
- Epigenetics in LMNA-Related Cardiomyopathy Cells 2023, 12(5), 783